Reaction: Extracellular lipopolysaccharide group O:40 with a short O antigen polysaccharide + undecaprenyl diphosphate = Periplasmic O antigen group O:40 polysaccharide with a short chain length (15 repeat units) + Core oligosaccharide lipid A
Not balanced or not checked.

The same reaction in each source database:
- BiGG: H+ + Undecaprenyl diphosphate + Extracellular lipopolysaccharide group O:40 with a short O antigen polysaccharide = Core oligosaccharide lipid A + Periplasmic O antigen group O:40 polysaccharide with a short chain length (15 repeat units)

Names: Short O-antigen polysaccharide consisting of 15 repeat units group O:40 to lipopolysaccharide ligase

Source identifiers: BiGG OA40LST
MetaNetX MNXR159934
